GntR - Psychromonadaceae/Aeromonadales
Psychromonadaceae/Aeromonadales, RegPrecise 3

Biological process: Gluconate utilization
Effector: Gluconate
Regulator family: LacI
Regulator type: Transcription factor
Regulation mode: repressor
Genomes: Moritella sp. PE36 (3 genes); Psychromonas ingrahamii 37 (9 genes); Aeromonas hydrophila subsp. hydrophila ATCC 7966 (5 genes); Aeromonas salmonicida subsp. salmonicida A449 (5 genes); Tolumonas auensis DSM 9187 (4 genes)
Most common sites: ACATGTTACCGGTAACAACA, TGTTGTTACCGGTAACATGT, CTGTGTTAACGGTAACATTG, TAACGATAGCGTTAACATTG, AATAGTTACCGGTAACATAA, TCAAGTTACGGCTAATATGT

Regulated gene orthologs, most conserved first:
- gntK (Thermoresistant gluconokinase (EC 2.7.1.12)): 5 of 5 genomes (PE36_03024, Ping_2932, AHA_0287, ASA_4110, Tola_0778)
- edd (Phosphogluconate dehydratase (EC 4.2.1.12)): 4 of 5 genomes (Ping_2931, AHA_0288, ASA_4109, Tola_0777)
- eda (2-keto-3-deoxygluconate 6-phosphate aldolase (EC 4.1.2.14)): 4 of 5 genomes (Ping_2930, AHA_0289, ASA_4108, Tola_0776)
- gntR (Gluconate utilization transcriptional regulator GntR, LacI family): 3 of 5 genomes (Ping_2929, AHA_0290, ASA_4107)
- gntT (High-affinity H+/gluconate symporter): 3 of 5 genomes (AHA_0286, ASA_4111, Tola_0779)
- gnd (6-phosphogluconate dehydrogenase, decarboxylating (EC 1.1.1.44)): 2 of 5 genomes (PE36_03034, Ping_2937)
- gntX (Predicted gluconate TRAP family transporter, DctP subunit): 2 of 5 genomes (PE36_03014, Ping_2933)
- gntY (Predicted gluconate TRAP family transporter, DctQ subunit): 1 of 5 genomes (Ping_2934)
- gntZ (Predicted gluconate TRAP family transporter, DctM subunit): 1 of 5 genomes (Ping_2935)
- gntK2 (Thermoresistant gluconokinase (EC 2.7.1.12)): 1 of 5 genomes (Ping_2936)
